Complex: CRL4-DCAF7 E3 ubiquitin ligase complex, CUL4B variant
Organism: Homo sapiens
Complex Portal accession: CPX-2786
Assembly: Heterotetramer

E3 ubiquitin ligase which catalyzes the transfer of ubiquitin from an E2 enzyme to a substrate bound to a substrate receptor DCAF7.

Properties: The cullin protein (CUL4A/B) acts as an assembly factor that provides a scaffold for assembly of a RING box-domain protein (RBX1), the adaptor protein (DDB1) and a substrate receptor known as a DCAFs (DDB1 and Cullin4-Associated Factor) recruited by DDB1 which in turn recognize specific substrate proteins for ubiquitination. DDB1 uses one of its three beta-propeller domains to anchor to the N-terminal region of CUL4 whilst the other two form an interwoven double-propeller U-shaped fold which provide a binding surface for DCAF proteins.

Gene Ontology: Cul4B-RING E3 ubiquitin ligase complex (GO:0031465); ubiquitin binding (GO:0043130); ubiquitin protein ligase activity (GO:0061630)

Components:
DCAF7 (DDB1- and CUL4-associated factor 7, UniProt P61962), 1 copy
RBX1 (E3 ubiquitin-protein ligase RBX1, UniProt P62877), 1 copy
CUL4B (Cullin-4B, UniProt Q13620), 1 copy
DDB1 (DNA damage-binding protein 1, UniProt Q16531), 1 copy

EC: 2.3.2.27
Reactome: R-HSA-976149
Evidence: biological system reconstruction evidence based on inference from background scientific knowledge used in manual assertion (ECO:0005547)
References: PMID 16949367